sphingolipid metabolism

Organism: Mus musculus
Source: MouseCyc (gene list; steps from MetaCyc)

Identifier: SPHINGOLIPID-SYN-PWY
Pathway class: Sphingolipid Biosynthesis
Linked pathways: a very-long-chain fatty acyl-CoA -> very long chain fatty acid biosynthesis; palmitoyl-CoA -> palmitate biosynthesis (cytoplasm)
Expected taxonomic range: Fungi
References: PMID 12452424, 12069845, 11967828, 12484746, 9405471, 12684378, 9092515, 15578972

Summary (from the reference record of this pathway):
General Background

Sphingolipids are a class of lipids derived from the unsaturated aliphatic amino alcohol sphingosine that are essential components of the plasma membrane in all eukaryotic cells. Sphingolipids concentrate with sterols ( cholesterol in animals and ergosterol in yeast) to form lipid rafts, specialized membrane microdomains implicated in a variety of cellular processes, including sorting of membrane proteins and lipids, as well as organizing and regulating signaling cascades [PMID 12452424].

The sphingosine backbone of sphingolipids (often referred to as the sphingoid base) is amide-linked to an acyl group, such as a fatty acid, and is often also O-linked to a head group. In yeast the head group is inositol, which in some cases is modified further by the addition of a mannose sugar and a second inositol.

The sphingoid bases often consists of modified forms of sphingosine. When the double bond at position 4 is saturated, it is named D-erythro-sphinganine. In yeast the sphingoid base is a C4-hydroxylated sphinganine, known as phytosphingosine, and the ceramides that it forms are known as phytoceramides.

About This Pathway

De novo sphingolipid biosynthesis is required for survival, and loss of the pathway affects growth and viability. Even though mammals and Saccharomyces cerevisiae produce structurally and chemically different types of sphingoid bases, ceramides, and complex sphingolipids, the early steps in their sphingolipid synthesis pathways, up to formation of ceramides, are similar. The earlier part of the pathway, up to ceramide formation, occurs in the endoplasmic reticulum (ER).

Saccharomyces cerevisiae cells make three complex sphingolipids: inositol-phosphoceramide (IPC), mannose-inositol-phosphoceramide (MIPC), and mannosyl-diinositol-phosphorylceramide [MIP2C] [PMID 12069845]. The latter makes about 75% of the total sphingolipid content, while the other 25% are divided evenly among the other two [PMID 12484746]. The complex sphingolipids are made in the Golgi apparatus, and this part of the pathway does not have a mammalian counterpart.

It should be noted that the complex sphingolipids are not the only sphingolipids that have biological activity. Several intermediates in sphingolipid biosynthesis have been shown to play important roles on their own as signaling molecules and growth regulators. Both the sphingoid base D-erythro-sphinganine and the phytoceramides have been implicated as secondary messengers in signaling pathways that regulate heat stress response [PMID 9405471, 11967828].

In addition, externally-provided sphingoid bases are phosphorylated by dedicated enzymes, forming sphinganine 1-phosphate and phytosphingosine 1-phosphate, both of which have been shown to be components of a tightly-controlled system that regulates cell growth [PMID 12684378]. The phosphates can be dephosphorylated back to sphingoid bases (see sphingolipid recycling and degradation (yeast)), which then enter the de novo biosynthetic pathway.

Since phosphoinositol-containing sphingolipids are not found in mammals, enzymes that catalyze the later steps of this pathway are considered a target for antifungal drugs [PMID 9092515, 15578972].

Reactions in order:
1. stearoyl-CoA + L-serine + H+ => 3-dehydroicosasphinganine + CO2 + coenzyme A (EC 2.3.1.50; RXN-20396)
2. 3-dehydroicosasphinganine + NADPH + H+ => sphinganine (C20) + NADP+ (EC 1.1.1.102; RXN-12642)
3. sphinganine (C20) + dioxygen + 2 ferrocytochrome b5 + 2 H+ => phytoeicosasphingosine + H2O + 2 ferricytochrome b5 (EC 1.14.18.5; RXN-20397)
4. H+ + L-serine + palmitoyl-CoA => CO2 + 3-dehydrosphinganine + coenzyme A (EC 2.3.1.50; SERINE-C-PALMITOYLTRANSFERASE-RXN)
5. 3-dehydrosphinganine + NADPH + H+ => sphinganine + NADP+ (EC 1.1.1.102; 3-DEHYDROSPHINGANINE-REDUCTASE-RXN)
6. sphinganine + dioxygen + 2 ferrocytochrome b5 + 2 H+ => phytosphingosine + H2O + 2 ferricytochrome b5 (EC 1.14.18.5; RXN3O-1380)
7. a very-long-chain fatty acyl-CoA + a phytosphingosine => a very-long-chain phytoceramide + coenzyme A + H+ (EC 2.3.1.297; RXN3O-328)
   follows step 3
8. a very-long-chain phytoceramide + dioxygen + 2 ferrocytochrome b5 + 2 H+ => a very-long-chain (2'R)-2'-hydroxy-phytoceramide + H2O + 2 ferricytochrome b5 (EC 1.14.18.6; RXN-20394)
9. a 1-phosphatidyl-1D-myo-inositol + a very-long-chain (2'R)-2'-hydroxy-phytoceramide => (4R)-4-hydroxy-N-[(2R)-2-hydroxy-very-long-chain-acyl]-1-O-[(1D-myo-inositol-1-O-yl)hydroxyphosphoryl]sphinganine + a 1,2-diacyl-sn-glycerol (EC 2.7.1.227; RXN3O-581)
10. (4R)-4-hydroxy-N-[(2R)-2-hydroxy-very-long-chain-acyl]-1-O-[(1D-myo-inositol-1-O-yl)hydroxyphosphoryl]sphinganine + GDP-α-D-mannose => (4R)-4-hydroxy-N-[(2R)-2-hydroxy-very-long-chain-acyl]-1-O-{[6-O-(α-D-mannosyl)-1D-myo-inositol-1-O-yl]hydroxyphosphoryl}sphinganine + GDP + H+ (EC 2.4.1.370; RXN3O-663)
11. a 1-phosphatidyl-1D-myo-inositol + (4R)-4-hydroxy-N-[(2R)-2-hydroxy-very-long-chain-acyl]-1-O-{[6-O-(α-D-mannosyl)-1D-myo-inositol-1-O-yl]hydroxyphosphoryl}sphinganine => (4R)-4-hydroxy-N-[(2R)-2-hydroxy-very-long-chain-acyl]-1-O-[hydroxy(6-O-{6-O-[(1D-myo-inositol-1-O-yl)phosphoryl]-α-D-mannosyl}-1D-myo-inositol-1-O-yl)hydroxyphosphoryl]sphinganine + a 1,2-diacyl-sn-glycerol (EC 2.7.1.228; RXN3O-680)

Genes (5): Sptlc3, Sptlc2, Sptlc1, Kdsr, Acer2
